Caption: Flavonoid biosynthetic pathway in plants. CHS, Chalcone synthase; CHI, chalcone isomerase; F3H, flavanone 3-hydroxylase; DFR, dihydroflavonol-4-reductase; ANS, anthocyanidin synthase; UFGT, UDP-glucose:flavonoid-3-O-glucosyltransferase
Paper: The crucial role of PpMYB10.1 in anthocyanin accumulation in peach and relationships between its allelic type and skin color phenotype. Pham Anh Tuan, et al. BMC Plant Biol. 2015;15:280. PMC4652394, F1
Pathway figure: Flavonoid biosynthetic pathway in plants
